Equation: (3R)-3-hydroxy-16-methoxy-2,3-dihydrotabersonine + 2-oxoglutarate + O2 = 4-O-deacetyl-16-O-demethylvindoline + succinate + CO2
Left side:
- (3R)-3-hydroxy-16-methoxy-2,3-dihydrotabersonine [3-hydroxy-16-methoxy-2,3-dihydrotabersoninium]: CHEBI:58485; formula C22H29N2O4, charge 1; SMILES CC[C@]12C=CC[NH+]3CC[C@@]4(c5ccc(OC)cc5N[C@H]4[C@@](O)(C(=O)OC)C1)[C@@H]32
- 2-oxoglutarate [2-oxoglutarate(2−)]: CHEBI:16810; formula C5H4O5, charge -2; SMILES O=C([O-])CCC(=O)C(=O)[O-]
- O2 [dioxygen]: CHEBI:15379; formula O2, charge 0; SMILES O=O
Right side:
- 4-O-deacetyl-16-O-demethylvindoline [11-O-demethyl-17-O-deacetylvindolinium(1+)]: CHEBI:57657; formula C22H29N2O5, charge 1; SMILES CC[C@]12C=CC[NH+]3CC[C@@]4(c5ccc(O)cc5N(C)[C@H]4[C@@](O)(C(=O)OC)[C@@H]1O)[C@@H]32
- succinate [succinate(2−)]: CHEBI:30031; formula C4H4O4, charge -2; SMILES O=C([O-])CCC(=O)[O-]
- CO2 [carbon dioxide]: CHEBI:16526; formula CO2, charge 0; SMILES O=C=O
Reaction SMILES (left to right): CC[C@]12C=CC[NH+]3CC[C@@]4(C5=C(C=C(OC)C=C5)N[C@H]4[C@@](O)(C(=O)OC)C1)[C@@H]32.O=C([O-])CCC(=O)C(=O)[O-].O=O>>[H][C@@]12N(C)C3=C(C=CC(O)=C3)[C@@]13CC[NH+]1CC=C[C@@](CC)([C@@H](O)[C@]2(O)C(=O)OC)[C@]13[H].O=C([O-])CCC(=O)[O-].O=C=O
Status: approved, chemically balanced.

Literature: PMID:9701591, PMID:8449913, PMID:16667836

Enzyme classification: EC 1.14.11.20, deacetoxyvindoline 4-hydroxylase
Rhea entry RHEA:24865.
